SynGO synapse annotation of Rps7
Organism: Mus musculus
Type: Gene Ontology causal activity model
Rationale: The supplemental table S1 contains proteins identified in the PSD preparation (Synaptic junctional protein preparation). For proteins coming from datasets derived from PSD (detergent-resistant synaptic junctions) preparations without defined selection / enrichment of the pre- or postsynaptic compartment we cannot assign these proteins to excitatory and/or inhibitory nor to the presynapse or / and postsynapse without further information.. Experimental description: Briefly adult mouse brains (2-16 months, 20 animals, 10 g wet weight) were homogenized ... p. 915
Gene products: Rps7

Annotated activities:
1. activity of Rps7 [cell fractionation, mass spectrometry: PMID 16452087]
   occurs in: synapse (part of brain) [PMID 16452087]